Equation: isopenicillin N = penicillin N
Left side:
- isopenicillin N [isopenicillin N(1−)]: CHEBI:58399; formula C14H20N3O6S, charge -1; SMILES CC1(C)S[C@@H]2[C@H](NC(=O)CCC[C@H]([NH3+])C(=O)[O-])C(=O)N2[C@H]1C(=O)[O-]
Right side:
- penicillin N [penicillin N(1−)]: CHEBI:58408; formula C14H20N3O6S, charge -1; SMILES CC1(C)S[C@@H]2[C@H](NC(=O)CCC[C@@H]([NH3+])C(=O)[O-])C(=O)N2[C@H]1C(=O)[O-]
Reaction SMILES (left to right): [H][C@]12SC(C)(C)[C@H](C(=O)[O-])N1C(=O)[C@H]2NC(=O)CCC[C@H]([NH3+])C(=O)[O-]>>[H][C@]12SC(C)(C)[C@H](C(=O)[O-])N1C(=O)[C@H]2NC(=O)CCC[C@@H]([NH3+])C(=O)[O-]
Status: approved, chemically balanced.

Enzymes curated in Swiss-Prot (4 proteins, 3 organisms):
- Amycolatopsis lactamdurans (Nocardia lactamdurans): cefD (Q03046)
- Hapsidospora chrysogena (Acremonium chrysogenum): cefD1 (Q8J0E9); cefD2 (Q8J0F0)
- Streptomyces clavuligerus: cefD (P18549)

Literature: PMID:2203307, PMID:2804141, PMID:1354366

Enzyme classification: EC 5.1.1.17, isopenicillin-N epimerase
Gene Ontology function: GO:0045439 isopenicillin-N epimerase activity
Cross-references: MetaCyc 5.1.1.17-RXN; KEGG R04147
Rhea entry RHEA:20033.
